A KEGG ortholog group

Pathways:
- p53 signaling pathway (map04115)

Name of this ortholog: zinc finger, matrin type 3
KEGG ortholog K10137
Symbol: ZMAT3

Genes in model organisms:
- Homo sapiens (human): ZMAT3
- Mus musculus (house mouse): Zmat3
- Rattus norvegicus (rat): Zmat3
- Danio rerio (zebrafish): zmat3

References:
- Hellborg F et al. Human wig-1, a p53 target gene that encodes a growth inhibitory zinc finger protein. Oncogene 20:5466-74 (2001) doi:10.1038/sj.onc.1204722
